Protein: TCF3 (transcription factor 3)
Species: Homo sapiens
Database: PhosphoSitePlus regulatory sites
Protein type: Cell development/differentiation; DNA-binding; Oncoprotein; Transcription factor
UniProt: P15923

Modified sites with a known effect (9):
- K34 acetylation: PLPVTNGkGRPASLA | function: molecular association, regulation | process: transcription, induced | protein binding: p300 (induced); CBP (induced) | PMID 22207202
- S39 phosphorylation: NGKGRPAsLAGAQFG | function: intracellular localization | process: cell motility, induced; cell adhesion, inhibited | note: colon cancer metastasis, importing into the nucleus, promotes epithelial mesenchymal transition | PMID 26212009
- S139 phosphorylation: LNSPGPLsPSGMKGT | process: transcription, induced; cell growth, altered | note: POSTN expression | PMID 11114297; 31540485
- S245 phosphorylation: PMLGGGSsPLPLPPG | process: cell growth, altered | PMID 11114297
- S341 phosphorylation: KALASIYsPDHSSNN | function: activity, inhibited | process: transcription, inhibited | PMID 19801649
- S352 phosphorylation: SSNNFSSsPSTPVGS | function: molecular association, regulation | process: transcription, induced | protein binding: NEUROD1 (induced) | PMID 12810726
- T355 phosphorylation: NFSSSPStPVGSPQG | function: molecular association, regulation | process: transcription, induced | protein binding: NEUROD1 (induced) | PMID 12810726
- S359 phosphorylation: SPSTPVGsPQGLAGT | function: activity, inhibited | process: transcription, inhibited | PMID 19801649
- S379 phosphorylation: AGAPGALsPSYDGGL | function: activity, inhibited | process: transcription, inhibited | PMID 19801649
